# hsa-miR-5584-5p

Organism: Homo sapiens
Source: miRTarBase
Content: experimentally tested microRNA to target interactions; genes are those of the organism named

Weak evidence from HITS-CLIP, PMID 19536157 (5):
APP, GEN1, KRTAP6-1, NUP85, WTIP

Weak evidence from HITS-CLIP, PMID 23313552 (3):
CAMKK2 FKBP15 UBE2Z

Weak evidence from HITS-CLIP, PMID 23824327 (6):
- BMPR1A (bone morphogenetic protein receptor type 1A)
- DARS1 (aspartyl-tRNA synthetase 1)
- PCNT (pericentrin)
- ST8SIA3 (ST8 alpha-N-acetyl-neuraminide alpha-2,8-sialyltransferase 3)
- TM9SF4 (transmembrane 9 superfamily member 4)
- WNT16 (Wnt family member 16)

Weak evidence from HITS-CLIP, PMID 27418678 (2):
- RPS6KA5 (ribosomal protein S6 kinase A5)
- ZNF500 (zinc finger protein 500)

Weak evidence from PAR-CLIP, PMID 20371350 (11):
CPE, MYO1C, LCE1B, RAD54L2, NCAPH, ENSA, ACTR2, SCD, UBE2H, RRP7A, USP15

Weak evidence from PAR-CLIP, PMID 21572407 (11):
MYH2, PPP2CA, PPP1CB, PPIL1, TRAPPC2, INCENP, RNF157, KLHL28, C19orf12, CNNM4, ENC1

Weak evidence from PAR-CLIP, PMID 22012620 (8):
QSER1 GABRA5 VSTM5 THUMPD3 EIF4E3 LDHD COLEC10 NPEPPS

Weak evidence from PAR-CLIP, PMID 22100165 (6):
- CMTM4 (CKLF like MARVEL transmembrane domain containing 4)
- DUSP4 (dual specificity phosphatase 4)
- MED30 (mediator complex subunit 30)
- MGAT4C (MGAT4 family member C)
- NPTX2 (neuronal pentraxin 2)
- SH3BP5L (SH3 binding domain protein 5 like)

Weak evidence from PAR-CLIP, PMID 23446348 (13):
STMN1, TOR1AIP2, ITM2C, SLC25A36, ARIH1, TMEM167A, PHF12, PRKD3, GTF2IRD2, H2AX, LHPP, MCRIP2, HOXA11

Weak evidence from PAR-CLIP, PMID 23592263 (56):
- ALKBH5 (alkB homolog 5, RNA demethylase)
- ARL10 (ARF like GTPase 10)
- ARSK (arylsulfatase family member K)
- BACE2 (beta-secretase 2)
- BICRAL (BICRA like chromatin remodeling complex associated protein)
- C3orf80 (chromosome 3 open reading frame 80)
- CDKN1A (cyclin dependent kinase inhibitor 1A)
- CTNND1 (catenin delta 1)
- EIF5AL1 (eukaryotic translation initiation factor 5A like 1)
- ERGIC2 (ERGIC and golgi 2)
- FAM217B (family with sequence similarity 217 member B)
- FRK (fyn related Src family tyrosine kinase)
- GABPB1 (GA binding protein transcription factor subunit beta 1)
- GLG1 (golgi glycoprotein 1)
- GLRA3 (glycine receptor alpha 3)
- GNG3 (G protein subunit gamma 3)
- GP5 (glycoprotein V platelet)
- HLA-B (major histocompatibility complex, class I, B)
- HMGXB3 (HMG-box containing 3)
- HYOU1 (hypoxia up-regulated 1)
- INTU (inturned planar cell polarity protein)
- KLHL12 (kelch like family member 12)
- KLHL25 (kelch like family member 25)
- LINC00598 (long independently transcribed non-coding RNA 598)
- M6PR (mannose-6-phosphate receptor, cation dependent)
- MAVS (mitochondrial antiviral signaling protein)
- MGAT5B (alpha-1,6-mannosylglycoprotein 6-beta-N-acetylglucosaminyltransferase B)
- NUFIP2 (nuclear FMR1 interacting protein 2)
- OGT (O-linked N-acetylglucosamine (GlcNAc) transferase)
- PAFAH1B2 (platelet activating factor acetylhydrolase 1b catalytic subunit 2)
- PDRG1 (p53 and DNA damage regulated 1)
- RAB2B (RAB2B, member RAS oncogene family)
- RAD50 (RAD50 double strand break repair protein)
- RBM28 (RNA binding motif protein 28)
- REL (REL proto-oncogene, NF-kB subunit)
- RNLS (renalase, FAD dependent amine oxidase)
- RPRD2 (regulation of nuclear pre-mRNA domain containing 2)
- SCAMP5 (secretory carrier membrane protein 5)
- SLC2A14 (solute carrier family 2 member 14)
- SLC35H1 (solute carrier family 35 member H1)
- SLC39A9 (solute carrier family 39 member 9)
- SLC7A5 (solute carrier family 7 member 5)
- SSTR1 (somatostatin receptor 1)
- TAF12 (TATA-box binding protein associated factor 12)
- TET3 (tet methylcytosine dioxygenase 3)
- TNPO2 (transportin 2)
- TNRC6A (trinucleotide repeat containing adaptor 6A)
- UBXN7 (UBX domain protein 7)
- UCHL5 (ubiquitin C-terminal hydrolase L5)
- UHMK1 (U2AF homology motif kinase 1)
- URM1 (ubiquitin related modifier 1)
- WAC (WW domain containing adaptor with coiled-coil)
- ZNF3 (zinc finger protein 3)
- ZNF436 (zinc finger protein 436)
- ZNF827 (zinc finger protein 827)
- ZSCAN29 (zinc finger and SCAN domain containing 29)

Weak evidence from PAR-CLIP, PMID 24398324 (3):
EPHB4 LONRF3 TERB2

Weak evidence from PAR-CLIP, PMID 26701625 (13):
AGAP1, CASTOR2, CNNM2, EREG, KMT2D, MEF2D, MLF2, RNF187, SMG1, SOCS7, STK35, TMEM127, YWHAZ

Weak evidence from PAR-CLIP, PMID 27292025 (6):
- PCBD1 (pterin-4 alpha-carbinolamine dehydratase 1)
- SLC24A3 (solute carrier family 24 member 3)
- HNRNPA3 (heterogeneous nuclear ribonucleoprotein A3)
- MCFD2 (multiple coagulation factor deficiency 2, ER cargo receptor complex subunit)
- PIP4P1 (phosphatidylinositol-4,5-bisphosphate 4-phosphatase 1)
- NUCLEOLIN (nucleolin multifunctional protein)
